# PYHIN1
Type: protein
Organism: Homo sapiens
Identifier: Q6K0P9
Protein name: Pyrin and HIN domain-containing protein 1

Targets:
1. PYHIN1 destabilizes MDM2 by binding. PMID 16479015
2. PYHIN1 represses the expression of HDAC1 by transcriptional regulation (indirect). PMID 18247378